Source: MetaCyc pathway diagram

Processes:
1. NADH + H+ + dimethyl sulfone => dimethyl sulfoxide + NAD+ + H2O
   catalysed by: dimethylsulfone reductase [cell outer membrane]

This is the pathway dimethyl sulfone degradation

Identifier: PWY-6058
